Ktn1 (MGI:MGI:109153)
GO-CAM causal activity model. Organism: Mus musculus.

Annotated activities:
- Ktn1 has kinesin binding [PMID 11486041]
- Ktn1 acts causally upstream of or within microtubule-based movement [PMID 11486041]
Other statements:
- Ktn1 (located in endoplasmic reticulum) [PMID 11486041]